D-sorbitol degradation I (MetaCyc pathway; reactions matched in BKMS-react)

1. ATP + D-fructose = ADP + D-fructose 6-phosphate
   enzyme: ribokinase (EC 2.7.1.15) [Homo sapiens RBKS; Mus musculus Rbks; Saccharomyces cerevisiae S288C RBK1; Escherichia coli K-12 rbsK; Arabidopsis thaliana RBSK; Bacillus subtilis subsp. subtilis str. 168 ccrZ, rbsK]; glucokinase (EC 2.7.1.2) [Saccharomyces cerevisiae S288C EMI2, GLK1; Escherichia coli K-12 glk; Bacillus subtilis subsp. subtilis str. 168 glcK]; fructokinase (EC 2.7.1.4) [Escherichia coli K-12 mak; Arabidopsis thaliana At2g31390, At1g06030, At1g06020, At3g59480, At4g10260, At1g66430, At5g51830, At1g50390; Bacillus subtilis subsp. subtilis str. 168 gmuE]; hexokinase (EC 2.7.1.1) [Homo sapiens HKDC1, HK1, HK2, HK3, GCK; Mus musculus Hkdc1, Hk1, Hk2, Hk3, Gck; Saccharomyces cerevisiae S288C HXK1, HXK2; Arabidopsis thaliana HXK1, HXK2, HXK3, At3g20040, At1g47840, At4g37840]
   note: natural substrates
   ids: KEGG R00760,R00867,R03920; MetaCyc FRUCTOKINASE-RXN; SABIO-RK 1116,8091; BRENDA BR47777
2. D-sorbitol + NAD+ = keto-D-fructose + NADH + H+
   enzyme: L-iditol 2-dehydrogenase (EC 1.1.1.14) [Homo sapiens SORD; Mus musculus Sord; Bacillus subtilis subsp. subtilis str. 168 gutB]
   note: This enzyme is widely distributed and has been described in archaea, bacteria, yeast, plants and animals. It acts on a number of sugar alcohols, including (but not limited to) |FRAME: CPD-369|, |FRAME: SORBITOL|, |FRAME: XYLITOL|, and |FRAME: GALACTITOL|. Enzymes from different organisms or tissues display different substrate specificity. The enzyme is specific to NAD+ and can not use NADP+.; natural substrates
   ids: MetaCyc RXN-7644; SABIO-RK 10249
3. keto-D-fructose = D-fructofuranose
   enzyme: no enzyme assigned
   note: natural substrates
   ids: MetaCyc RXN-14515
Gene names in square brackets are Swiss-Prot proteins with that EC number.